Level of organisation: Cellular
Cell type: nephron tubule epithelial cell
Component: process cell death (GO:0008219), object nephron tubule epithelial cell (CL:1000494), action increased
Downstream events: Increase, Regenerative cell proliferation (tubular epithelial cells)

Name: Increase, Cytotoxicity (tubular epithelial cells)
Key event 783, AOP-Wiki

Part of:
- Cytotoxicity leading to renal tubular adenomas and carcinomas (in male rat) (AOP 116, as molecular initiating event)

How it works:
This key event can be associated with Cyp2e1-mediated bioactivation.